TRMT61A
Organism: Homo sapiens
Identifier: Q96FX7
Protein name: tRNA (adenine(58)-N(1))-methyltransferase catalytic subunit TRMT61A

Regulation collected from pathway and interaction resources:
1. Binding partners, no direction known: TRMT6 [HINT, HPRD, IntAct, SPIKE; PMID 16043508, 26470919, 33961781]

Intercellular roles and location: intracellular